Ureidoglycolate hydrolase (allA, b0505, UniProt P77731)

Organism: Escherichia coli K-12 MG1655
EC: 4.3.2.3
Location: Cytoplasmic
General function: Involved in ureidoglycolate hydrolase activity
Specific function: Involved in the anaerobic utilization of allantoin. Reinforces the induction of genes involved in the degradation of allantoin and glyoxylate by producing glyoxylate

Pathways
glycolate and glyoxylate degradation (PW000827)

Metabolites
(S)-Ureidoglycolic acid; Ammonia; Ammonium; Carbon dioxide; Glyoxylic acid; Hydrogen ion; Urea; Water

Gene Ontology
Function: catalytic activity; hydrolase activity; hydrolase activity, acting on carbon-nitrogen (but not peptide) bonds; hydrolase activity, acting on carbon-nitrogen (but not peptide) bonds, in linear amidines; ureidoglycolate hydrolase activity
Process: allantoin catabolic process; allantoin metabolic process; amine metabolic process; metabolic process; nitrogen compound metabolic process

References
PMID 9278503, PMID 10601204, PMID 16738553